EC 3.4.24.7: interstitial collagenase (BRENDA) (part 6 of 7)
Reaction: Cleavage of the triple helix of collagen at about three-quarters of the length of the molecule from the N-terminus, at Gly775-/-Ile in the alpha1(I) chain. Cleaves synthetic substrates and alpha-macroglobulins at bonds where P1' is a hydrophobic residue
Variants in Homo sapiens: disruption of the proximal AP-1-binding site in the promoter of MMP-1 severely impair MMP-1 transcription in response to bortezomib [Goffin 2010]; transfection of oral tongue squamous cell carcinoma cells with microRNA candidates, including hsa-miR-222, reduces the expression of MMP1 and SOD2 in the cells, direct targeting of hsa-miR-222 to specific sequences located in the 3'-untranslated regions of both MMP1 and SOD2, overview [Liu 2009a]; development of a piezoelectric immunosensor for matrix metalloproteinase-1 detection based on multilayered ultra-thin films composed by precursor layers of cationic poly(dimethyldiallylammonium) chloride and anionic poly(styrenesulfonate) with bound monolayer of antibodies, Layer by Layer self assembly technique, evaluation, overview [Soumetz 2009]; acid sphingomyelinase-deficient human fibroblasts fail to phosphorylate extracellular signal-regulated kinase, ERK, or upregulate MMP-1 mRNA and protein expression upon stimulation with interleukin-1 beta, overview. Transfection of acid sphingomyelinase restores MMP-1 production, while inhibition of acid sphingomyelinase with imipramine completely abrogates MMP-1 induction [Bauer 2009]; overexpression of both ADAMTS1 and MMP-1 together increases osteolytic bone metastases, while overexpression of ADAMTS or MMP-1 alone has no effect [Guise 2009]; V94G (constitutively active MMP-1 mutant. Expression of MMP-1 V94G in young skin in organ culture causes fragmentation and ultrastructural alterations of collagen fibrils similar to those observed in aged human skin in vivo. Expression of MMP-1 V94G in dermal fibroblasts cultured in three-dimensional collagen lattices causes substantial collagen fragmentation, which is markedly reduced by MMP-1 siRNA-mediated knockdown or MMP inhibitor MMI270. Fibroblasts cultured in MMP-1 V94G-fragmented collagen lattices display many alterations observed in fibroblasts in aged human skin, including reduced cytoplasmic area, disassembled actin cytoskeleton, impaired TGF-beta pathway, and reduced collagen production) [Xia 2013]; E200A (catalytically inactive, but correctly folded mutant enzyme. MMP-1(Glu200Ala) has an intact HPX domain. The mutant can orient and help unwind the collagen triple helix, while the catalytic MMP-1 domain (MMP-1 CAT) cleaves the triple helix) [Karabencheva-Christova 2017]; L338A/H339A (site-directed mutagenesis, the mutant shows an increased collagenase activity, the MMP-1 L338A/H339A mutant corresponds to the appearance of a unique anticorrelated motion and decreased correlated motions) [Karabencheva-Christova 2017]
Variants in Homo sapiens: incorporation of peptoid residues into collagen model triple-helical peptides and examination of MMP activities toward the peptomeric chimeras [Stawikowski 2015]
Subunits in Homo sapiens: x * 51929, the minor glycosylated enzyme form has a MW of 57000 Da, calculation from nucleotide sequence [Goldberg 1986]; x * 50000, exon 5 mutant species, SDS-PAGE [Knauper 2001]; x * 58000, N-glycosylated exon 5 mutant species, SDS-PAGE [Knauper 2001]; x * 21000, SDS-PAGE [Lu 2013]; tryptic peptide mapping in solution [Solomonov 2016]
Molecular weight in Homo sapiens: 38000 Da (gel filtration) [Wooley 1976]; 51929 Da (x * 51929, the minor glycosylated enzyme form has a MW of 57000 Da, calculation from nucleotide sequence) [Goldberg 1986]; 50000 Da (x * 50000, exon 5 mutant species, SDS-PAGE) [Knauper 2001]; 58000 Da (x * 58000, N-glycosylated exon 5 mutant species, SDS-PAGE) [Knauper 2001]; 53000 Da (calculated) [Lin 1991]; 21000 Da (x * 21000, SDS-PAGE) [Lu 2013]
pH optimum in Homo sapiens: 7-8 (skin) [Seifter 1971]; 7-9 (bone) [Seifter 1971]; 6.5-7.5 [Weingarten 1985]; 7.5-8.5 [Wooley 1976]; 6.5-7 [Lin 1991]; 7.4 (assay at) [Ramos 2007, Solomonov 2016]; 7.6 (assay at) [Suganuma 2010, Green 2010]; 7.5 (assay at) [Williams 2009, Stawikowski 2015]; 7.5 [Lu 2013]
pH range in Homo sapiens: 6.5-9.5 (pH 6.5: about 65% of maximal activity, pH 9.5: about 60% of maximal activity) [Wooley 1976]; 6-9.2 (degradation of collagen I: at pH 7.5 a 10fold higher activity is observed toward the alpha-2 chain, whereas a very similar value for the two chains is detected at pH 7.0. At pH lower 7.0 the overall enzymatic activity toward the alpha-1 chain increases, whereas the processing of the alpha-2 chain remains essentially constant between pH 7.3 and 6.0) [Gioia 2010]; 6-9.2 (degradation of collagen I: over the whole pH range investigated the proteolytic activity on the alpha2 chains is higher than for the alpha1 chain. Difference is large at alkaline pH (40fold at pH 9.2) and it decreases as the pH decreases toward the physiological value where the enzymatic processing of the alpha2 chain is only 4times higher than for the alpha1 chain. Difference remains essentially unchanged down to pH 6.3) [Gioia 2010]; 6-9.2 (degradation of synthetic substrate is pH-independent) [Gioia 2010]; 6-9.2 (degradation of synthetic substrate: overall enzymatic activity of ect-MMP-14 displays a pH dependence characterized by maximum efficiency at pH 7.0, which decreases upon both pH increase and pH decrease) [Gioia 2010]
Temperature optimum in Homo sapiens: 25 °C (assay at) [Ramos 2007, Williams 2009]; 37 °C (assay at) [Suganuma 2010, Green 2010, Gioia 2010, Stawikowski 2015]; 40 °C [Lu 2013]; 30 °C (assay at) [Solomonov 2016]
Crystal structure in Homo sapiens: hanging drop vapour-diffusion method. Crystal structure of the active form of human MMP-1 at 2.67 A resolution. This is a MMP-1 structure that is free of inhibitor and a water molecule essential for peptide hydrolysis is observed coordinated with the active site zinc [Iyer 2006]; small angle X-ray scattering [Bertini 2009]
Cloning in Homo sapiens: the enzyme forms insoluble inclusion bodies when over-expressed in Escherichia coli [Zhang 1996]; MMP-3/MMP-1 chimeras and variants are overexpressed in Escherichia coli, folded from inclusion bodies and isolated as zymogens [Chung 2000]; sitting drop vapor diffusion technique. Crystallization of recombinant human proMMP-1 and determination of its structure to 2.2 A resolution [Jozic 2005]; integrity of MMP-1 promoter AP-1 binding site is necessary for transactivation by rapamycin, regulation, overview [Poulalhon 2006]; expressed in Escherichia coli strain BL21(DE3) [Bertini 2009]; quantitative MMP-1 expression analysis in primary dermal fibroblasts [Igata 2010]; expression analysis of MMP1 in cancerous and healthy oral tissues, overview [Yen 2009]; quantitative MMP-1 expression analysis, overview [Li 2010]; quantitiative real-time PCR expression analysis of MMP-1 in brain regions in response to infection with Mycobacterium tuberculosis [Green 2010]; expression analysis [Kaner 2009]; quantitative MMP-1 expression analysis in skin fibroblasts [Shim 2009]; quantitative MMP-1 expression analysis [Moon 2009]; expression in Escherichia coli [Lu 2013]; gene MMP-1, quantitative RT-PCR expression analysis [Chen 2015]; recombinant expression in bacterial cells [Solomonov 2016]
Purification in Homo sapiens: wild-type and exon 5 mutant enzyme [Knauper 2001]; solubilized and refolded recombinant enzyme by gel filtration and ultrafiltration [Solomonov 2016]
Renaturation in Homo sapiens: optimal folding occurs when the denatured protein is diluted at 4°C in 2 M guanidine HCl, 20% glycerol, 2.5 mM reduced and oxidized glutathione, 5 mM CaCl2, followed by buffer exchange to remove denaturant and thiols [Zhang 1996]; recombinant enzyme from inclusion bodies is solubilized in denaturation buffer containing 50 mM Tris, pH 8.0, 20 mM DTT, 50 mM ZnCl2, 1 mM acetohydroxamic acid (AHA), and 8 M urea, stirred overnight at room temperature, followed by ultrafiltration and anion exchange chromatography. The enzyme is diluted in 20 mM Tris, pH 8.0, 20 mM cystamine, 6 M urea, and dialyzed against 5-8 l of 50 mM Tris, pH 8.0, 2 mM AHA, 1 mM hydroxyethyl sulfate, 4 M urea, 5 mM CaCl2 , 0.1 mM ZnCl2, 300 mM NaCl, 5 mM 2-mercaptoethanol, and 4 M urea at 4°C overnight with stirring. The last step of refolding is done twice, against 2 M urea, 50 mM Tris, pH 8.0, 10 mM CaCl2, 0.1 mM ZnCl2, 300 mM NaCl, and 2 mM AHA overnight, with stirring, at 4°C [Solomonov 2016]
Application in Homo sapiens: medicine (glycine-extended gastrin renders colon cancer cells more invasive by increasing MMP-I expression via the putative glycine-extended gastrin receptor and would thus be a good molecular target in a clinical setting) [Baba 2004]; pharmacology (MMP-1 is a potential target in therapy of melanoma) [Blackburn 2007]; medicine (in tear samples of vernal keratoconjunctivitis patients, matrix metalloproteinase-1, matrix metalloproteinase-2, matrix metalloproteinase-3, matrix metalloproteinase-9 and matrix metalloproteinase-10 are highly present in all samples) [Leonardi 2009]; medicine (investigation on the relation of serum matrix metalloprotease MMP-1 and vascular endothelial growth factor VEGF-A concentrations to cardiac allograft rejection. Mean week 1 and week 2 serum MMP-1 concentrations predict rejection. At the optimal cutoff level of >7.5 ng/ml, MMP-1 predicts rejection with 82% sensitivity and 72% specificity. Initial serum MMP-1 <5.3 ng/ml is associated with rejection-free outcome in 80% of patients. Both MMP-1 and VEGF-A predict rejection on the next endomyocardial biopsies, while rejection at endomyocardial biopsy is identified only by VEGF-A. Patients receiving combined cyclosporine-A and everolimus have the lowest serum MMP-1 concentrations. While serum MMP-1 predicts rejection-free outcome and VEGF-A identifies rejection on endomyocardial biopsy, both markers predict rejection in follow-up of cardiac transplant recipients) [Aharinejad 2009]; medicine (high level expression of MMP-14 and MMP-2 are observed in ovarian clear cell carcinoma relative to other histotypes) [Adley 2009]; medicine (patients who underwent direct current electrical cardioversion for persistent atrial fibrillation have increased levels of C-reactive protein and lower levels of MMP-1 compared with controls. There are no differences in baseline levels of C-reactive protein, MMP-1, TIMP-1 and carboxyterminal telopeptide of collagen type I between those where electrical cardioversion was unsuccessful, compared to those with immediate EC success. Patients who maintain sinus rhythm at 30 days' follow-up have lower levels of C-reactive protein) [Climent 2009]; medicine (MMP-8, MMP-9, and to a lesser extent, MMP-2, MMP-3, MMP-11 and MMP-12 are present at higher levels in lung secretions of pediatric acute lung injury patients compared with controls. Almost all MMP-8 detected at later disease course is constitutively active, while in subjects who remain intubated for >10 days, MMP-9 activity decreases) [Kong 2009]
Application in Homo sapiens: analysis (detection of localized extracellular sites of protease activity by use of fluorescent biosensor rhodamine 6G-labeled KDP-6-aminohexanoic acid-GPLGIAGIG-6-aminohexanoic acid-PKGY. Protease activity is localized at the polarized leading edge of migrating tumor cells rather than further back on the cell body. The path of proteolytic cleavage by a migrating cell can be visualized in 2- and 3-dimensional matrices. Probe can be used to determine inhibitor concentrations needed to suppress cell-surface protease activity) [Packard 2009]; medicine (protease activity is localized at the polarized leading edge of migrating tumor cells rather than further back on the cell body. Activity is essential for cell migration in native cross-linked but not pepsin-treated collagen matrices) [Packard 2009]; medicine (in leg ulcer tissue from patients with chronic venous insufficiency, matrix metalloproteinases MMP-1, MMP-2, MMP-3, MMP-8, MMP-9, MMP-12, and MMP-13 protein levels are elevated. Following compression therapy, reduction of MMP-1, MMP-2, and MMP-3 levels is associated with significantly higher rates of ulcer healing at 4 weeks) [Beidler 2009]; diagnostics (MMP1 is a potential oral cancer marker in gingiva, but not in neck tissue) [Yen 2009]; diagnostics (MMP-1 is an inflammation and senescent cell marker) [Struewing 2009]; medicine (MMP-1 suppressor Costaria costata fucoidan is a potential therapeutic agent for the prevention and treatment of photoaging of the skin) [Moon 2009]; medicine (MMP-1-mediated fragmentation of dermal collagen fibrils alters the morphology and function of dermal fibroblasts, linking collagen fibril fragmentation to age-related decline of fibroblast function) [Xia 2013]; synthesis (improved method for high-level expression of soluble human MMP-1 catalytic domain in Escherichia coli) [Lu 2013]; drug development (MMP-1 enzyme inhibitor astragaloside IV is a potential agent against skin photoaging) [Chen 2015]
Names used in Homo sapiens: MMP-1 [Ilies 2003, Knauper 2001, Conant 2004, Fujisawa 2002, Lateef 2004, Limb 2005, Ramos 2004, Fujiwara 2005, Bae 2005, Huntington 2004, Iyer 2006, Salmela 2004, Shibayama 2008, Blackburn 2007, Ramos 2007, Fineschi 2006, Poulalhon 2006, Shim 2008, Bertini 2009, Almaani 2009, Pietruska 2009, Genevay 2009, Wilkins-Port 2009, Friese 2009, Soumetz 2009]; MMP-1 [Cao 2010, Lee 2009, Yoneda 2010, Bauer 2009, Guise 2009, Yang 2009b, Struewing 2009, Li 2010, Suganuma 2010, Rand 2009, Green 2010, Shim 2009, Moon 2009, Zeldich 2010, Mun 2009, Cuadrado 2009, Williams 2009, Wang 2009, Liu 2009b, Lian 2010, Cho 2010, Gioia 2010, Karabencheva-Christova 2017, Stawikowski 2015, Nabai 2015]; MMP-1 [Chen 2015]; matrix metalloproteinase-1 [Fujisawa 2002, Limb 2005, Akiba 2006, Baba 2004, Wenk 2004, Shibayama 2008, Blackburn 2007, Ramos 2007, Fineschi 2006, Shim 2008, Bertini 2009, Almaani 2009, Genevay 2009, Goffin 2010, Wilkins-Port 2009, Soumetz 2009, Cao 2010, Bauer 2009, Guise 2009, Yang 2009b, Struewing 2009, Rand 2009, Green 2010, Shim 2009, Moon 2009]; matrix metalloproteinase-1 [Zeldich 2010, Mun 2009, Wang 2009, Liu 2009b, Lian 2010, Chen 2015]; HSFC [Galardy 1992]; membrane-type 1-MMP [Cardillo 2006]; MT1-MMP [Cardillo 2006, Rowe 2011]; collagenase 1 [Huntington 2004]; collagenase-1 [Salmela 2004]; matrix metalloproteinase 1 [Tucker 2008, Berry 2009, Yen 2009]; mmp1 [Tucker 2008, Berry 2009, Igata 2010, Yen 2009, Liu 2009a, Sun 2010, Lu 2013]; tumor collagenase [Blackburn 2007]; MMP-14 [Adley 2009]; collagenase [Igata 2010, Wilkins-Port 2009, Lian 2010]; collagen protease [Soumetz 2009]; matrix-metalloproteinase-1 [Suganuma 2010]; macrophage matrix metalloproteinase [Kaner 2009]; MMP-12 [Kaner 2009]; ect-MMP-14 (ectodomain) [Gioia 2010]; collagenolytic matrix metalloproteinase [Karabencheva-Christova 2017, Stawikowski 2015]

References:
[Seifter 1971] Seifter, S.; Harper, E. The collagenases (1971), The Enzymes, 3rd Ed. (Boyer, P. D. , ed. ), 3, 649-697.
[Weingarten 1985] Weingarten, H.; Martin, R.; Feder, J. Synthetic substrates of vertebrate collagenase (1985), Biochemistry, 24, 6730-6734.
[Wooley 1976] Wooley, D.E.; Tucker, J.S.; Green, G.; Evanson, J.M. A neutral collagenase from human gastric mucosa (1976), Biochem. J., 153, 119-126.
[Goldberg 1986] Goldberg, G.I.; Wilhelm, S.M.; Kronberger, A.; Bauer, E.A.; Grant, G.A.; Eisen, A.Z. Human fibroblast collagenase. Complete primary structure and homology to an ancogene transformation-induced rat protein (1986), J. Biol. Chem., 261, 6600-6605.
[Zhang 1996] Zhang, Y.; Gray, R.D. Characterization of folded, intermediate, and unfolded states of recombinant human interstitial collagenase (1996), J. Biol. Chem., 271, 8015-8021.
[Ilies 2003] Ilies, M.; Banciu, M.D.; Scozzafava, A.; Ilies, M.A.; Caproiu, M.T.; Supuran, C.T. Protease inhibitors: synthesis of bacterial collagenase and matrix metalloproteinase inhibitors incorporating arylsulfonylureido and 5-dibenzo-suberenyl/suberyl moieties (2003), Bioorg. Med. Chem., 11, 2227-2239.
[Knauper 2001] Knauper, V.; Patterson, M.L.; Gomis-Ruth, F.X.; Smith, B.; Lyons, A.; Docherty, A.J.; Murphy, G. The role of exon 5 in fibroblast collagenase (MMP-1) substrate specificity and inhibitor selectivity (2001), Eur. J. Biochem., 268, 1888-1896.
[Chung 2000] Chung, L.; Shimokawa, K.I.; Dinakarpandian, D.; Grams, F.; Fields, G.B.; Nagase, H. Identification of the 183RWTNNFREY191 region as a critical segment of matrix metalloproteinase 1 for the expression of collagenolytic activity (2000), J. Biol. Chem., 275, 29610-29617.
[Conant 2004] Conant, K.; St.Hillaire, C.; Nagase, H.; Visse, R.; Gary, D.; Haughey, N.; Anderson, C.; Turchan, J.; Nath, A. Matrix Metalloproteinase 1 Interacts with neuronal integrins and stimulates dephosphorylation of Akt (2004), J. Biol. Chem., 279, 8056-8062.
[Fujisawa 2002] Fujisawa, T.; Odake, S.; Ogawa, Y.; Yasuda, J.; Morikawa, T. Sulfur based inhibitors of matrix metalloproteinase-1 (2002), Pept. Sci., 38, 171-174.
[Lin 1991] Lin, T.Y.; Kuo, D.W. Inactivation of human fibroblast collagenase by chloroacetyl N-hydroxypeptide derivatives (1991), J. Enzyme Inhib., 5, 33-40.
[Galardy 1992] Galardy, R.E.; Grobelny, D.; Kortylewicz, Z.P.; Poncz, L. Inhibition of human skin fibroblast collagenase by phosphorus-containing peptides (1992), Matrix Suppl., 1, 259-262.
[Lateef 2004] Lateef, H.; Stevens, M.J.; Varani, J. All-trans-retinoic acid suppresses matrix metalloproteinase activity and increases collagen synthesis in diabetic human skin in organ culture (2004), Am. J. Pathol., 165, 167-174.
[Limb 2005] Limb, G.A.; Matter, K.; Murphy, G.; Cambrey, A.D.; Bishop, P.N.; Morris, G.E.; Khaw, P.T. Matrix metalloproteinase-1 associates with intracellular organelles and confers resistance to lamin A/C degradation during apoptosis (2005), Am. J. Pathol., 166, 1555-1563.
[Cardillo 2006] Cardillo, M.R.; Di Silverio, F.; Gentile, V. Quantitative immunohistochemical and in situ hybridization analysis of metalloproteinases in prostate cancer (2006), Anticancer Res., 26, 973-982.
[Akiba 2006] Akiba, S.; Kumazawa, S.; Yamaguchi, H.; Hontani, N.; Matsumoto, T.; Ikeda, T.; Oka, M.; Sato, T. Acceleration of matrix metalloproteinase-1 production and activation of platelet-derived growth factor receptor beta in human coronary smooth muscle cells by oxidized LDL and 4-hydroxynonenal (2006), Biochim. Biophys. Acta, 1763, 797-804.
[Ramos 2004] Ramos, M.C.; Steinbrenner, H.; Stuhlmann, D.; Sies, H.; Brenneisen, P. Induction of MMP-10 and MMP-1 in a squamous cell carcinoma cell line by ultraviolet radiation (2004), Biol. Chem., 385, 75-86.
[Fujiwara 2005] Fujiwara, M.; Muragaki, Y.; Ooshima, A. Keloid-derived fibroblasts show increased secretion of factors involved in collagen turnover and depend on matrix metalloproteinase for migration (2005), Br. J. Dermatol., 153, 295-300.
[Bae 2005] Bae, J.T.; Sim, G.S.; Lee, D.H.; Lee, B.C.; Pyo, H.B.; Choe, T.B.; Yun, J.W. Production of exopolysaccharide from mycelial culture of Grifola frondosa and its inhibitory effect on matrix metalloproteinase-1 expression in UV-irradiated human dermal fibroblasts (2005), FEMS Microbiol. Lett., 251, 347-354.
[Baba 2004] Baba, M.; Itoh, K.; Tatsuta, M. Glycine-extended gastrin induces matrix metalloproteinase-1- and -3-mediated invasion of human colon cancer cells through type I collagen gel and Matrigel (2004), Int. J. Cancer, 111, 23-31.
[Huntington 2004] Huntington, J.T.; Shields, J.M.; Der, C.J.; Wyatt, C.A.; Benbow, U.; Slingluff, C.L.; Brinckerhoff, C.E. Overexpression of collagenase 1 (MMP-1) is mediated by the ERK pathway in invasive melanoma cells: role of BRAF mutation and fibroblast growth factor signaling (2004), J. Biol. Chem., 279, 33168-33176.
[Wenk 2004] Wenk, J.; Schueller, J.; Hinrichs, C.; Syrovets, T.; Azoitei, N.; Podda, M.; Wlaschek, M.; Brenneisen, P.; Schneider, L.A.; Sabiwalsky, A.; Peters, T.; Sulyok, S.; Dissemond, J.; Schauen, M.; Krieg, T.; Wirth, T.; Simmet, T.; Scharffetter-Kochanek, K. Overexpression of phospholipid-hydroperoxide glutathione peroxidase in human dermal fibroblasts abrogates UVA irradiation-induced expression of interstitial collagenase/matrix metalloproteinase-1 by suppression of phosphatidylcholine hydroperoxide-mediated NFkappaB activation and interleukin-6 release (2004), J. Biol. Chem., 279, 45634-45642.
[Jozic 2005] Jozic, D.; Bourenkov, G.; Lim, N.H.; Visse, R.; Nagase, H.; Bode, W.; Maskos, K. X-ray structure of human proMMP-1: new insights into procollagenase activation and collagen binding (2005), J. Biol. Chem., 280, 9578-9585.
[Iyer 2006] Iyer, S.; Visse, R.; Nagase, H.; Acharya, K.R. Crystal structure of an active form of human MMP-1 (2006), J. Mol. Biol., 362, 78-88.
[Salmela 2004] Salmela, M.T.; Pender, S.L.; Karjalainen-Lindsberg, M.L.; Puolakkainen, P.; Macdonald, T.T.; Saarialho-Kere, U. Collagenase-1 (MMP-1), matrilysin-1 (MMP-7), and stromelysin-2 (MMP-10) are expressed by migrating enterocytes during intestinal wound healing (2004), Scand. J. Gastroenterol., 39, 1095-1104.
[Tucker 2008] Tucker, L.A.; Zhang, Q.; Sheppard, G.S.; Lou, P.; Jiang, F.; McKeegan, E.; Lesniewski, R.; Davidsen, S.K.; Bell, R.L.; Wang, J. Ectopic expression of methionine aminopeptidase-2 causes cell transformation and stimulates proliferation (2008), Oncogene, 2008, 1-10.
[Shibayama 2008] Shibayama, H.; Hisama, M.; Matsuda, S.; Ohtsuki, M.; Iwaki, M. Effect of a novel ascorbic derivative, disodium isostearyl 2-O-L-ascorbyl phosphate on human dermal fibroblasts: increased collagen synthesis and inhibition of MMP-1 (2008), Biol. Pharm. Bull., 31, 563-568.
[Blackburn 2007] Blackburn, J.S.; Rhodes, C.H.; Coon, C.I.; Brinckerhoff, C.E. RNA interference inhibition of matrix metalloproteinase-1 prevents melanoma metastasis by reducing tumor collagenase activity and angiogenesis (2007), Cancer Res., 67, 10849-10858.
[Ramos 2007] Ramos, C.; Montano, M.; Cisneros, J.; Sommer, B.; Delgado, J.; Gonzalez-Avila, G. Substance P up-regulates matrix metalloproteinase-1 and down-regulates collagen in human lung fibroblast (2007), Exp. Lung Res., 33, 151-167.
[Fineschi 2006] Fineschi, S.; Reith, W.; Guerne, P.A.; Dayer, J.; Chizzolini, C. Proteasome blockade exerts an antifibrotic activity by coordinately down-regulating type I collagen and tissue inhibitor of metalloproteinase-1 and up-regulating metalloproteinase-1 production in human dermal fibroblasts (2006), FASEB J., 20, 562-564.
[Poulalhon 2006] Poulalhon, N.; Farge, D.; Roos, N.; Tacheau, C.; Neuzillet, C.; Michel, L.; Mauviel, A.; Verrecchia, F. Modulation of collagen and MMP-1 gene expression in fibroblasts by the immunosuppressive drug rapamycin. A direct role as an antifibrotic agent? (2006), J. Biol. Chem., 281, 33045-33052.
[Shim 2008] Shim, J.S.; Kwon, Y.Y.; Hwang, J.K. The effects of panduratin A isolated from Kaempferia pandurata on the expression of matrix metalloproteinase-1 and type-1 procollagen in human skin fibroblasts (2008), Planta Med., 74, 239-244.
[Leonardi 2009] Leonardi, A.; Sathe, S.; Bortolotti, M.; Beaton, A.; Sack, R. Cytokines, matrix metalloproteases, angiogenic and growth factors in tears of normal subjects and vernal keratoconjunctivitis patients (2009), Allergy, 64, 710-717.
[Aharinejad 2009] Aharinejad, S.; Krenn, K.; Zuckermann, A.; Schaefer, R.; Gmeiner, M.; Thomas, A.; Aliabadi, A.; Schneider, B.; Grimm, M. Serum matrix metalloprotease-1 and vascular endothelial growth factor - a predict cardiac allograft rejection (2009), Am. J. Transplant., 9, 149-159.
[Adley 2009] Adley, B.P.; Gleason, K.J.; Yang, X.J.; Stack, M.S. Expression of membrane type 1 matrix metalloproteinase (MMP-14) in epithelial ovarian cancer: high level expression in clear cell carcinoma (2009), Gynecol. Oncol., 112, 319-324.
[Climent 2009] Climent, V.; Marin, F.; Mainar, L.; Roldan, V.; Garcia, A.; Martinez, J.G.; Lip, G.Y. Influence of electrical cardioversion on inflammation and indexes of structural remodeling, in persistent atrial fibrillation (2009), Int. J. Cardiol., 132, 227-232.
[Kong 2009] Kong, M.Y.; Gaggar, A.; Li, Y.; Winkler, M.; Blalock, J.E.; Clancy, J.P. Matrix metalloproteinase activity in pediatric acute lung injury (2009), Int. J. Med. Sci., 6, 9-17.
[Bertini 2009] Bertini, I.; Fragai, M.; Luchinat, C.; Melikian, M.; Mylonas, E.; Sarti, N.; Svergun, D.I. Interdomain flexibility in full-length matrix metalloproteinase-1 (MMP-1) (2009), J. Biol. Chem., 284, 12821-12828.
[Berry 2009] Berry, C.C.; Shelton, J.C.; Lee, D.A. Cell-generated forces influence the viability, metabolism and mechanical properties of fibroblast-seeded collagen gel constructs (2009), J. Tissue Eng. Regen. Med., 3, 43-53.
[Packard 2009] Packard, B.Z.; Artym, V.V.; Komoriya, A.; Yamada, K.M. Direct visualization of protease activity on cells migrating in three-dimensions (2009), Matrix Biol., 28, 3-10.
[Beidler 2009] Beidler, S.K.; Douillet, C.D.; Berndt, D.F.; Keagy, B.A.; Rich, P.B.; Marston, W.A. Multiplexed analysis of matrix metalloproteinases in leg ulcer tissue of patients with chronic venous insufficiency before and after compression therapy (2009), Wound Repair Regen., 16, 642-648.
[Almaani 2009] Almaani, N.; Liu, L.; Harrison, N.; Tanaka, A.; Lai-Cheong, J.; Mellerio, J.E.; McGrath, J.A. New glycine substitution mutations in type VII collagen underlying epidermolysis bullosa pruriginosa but the phenotype is not explained by a common polymorphism in the matrix metalloproteinase-1 gene promoter (2009), Acta Derm. Venereol., 89, 6-11.
[Pietruska 2009] Pietruska, M.; Pietruski, J.; Skurska, A.; Bernaczyk, A.; Zak, J.; Zelazowska, B.; Dolinska, E.; Paniczko-Drezek, A.; Wysocka, J. Assessment of aprotinin influence on periodontal clinical status and matrix metalloproteinases 1, 2 and their tissue inhibitors saliva concentrations in patients with chronic periodontitis (2009), Adv. Med. Sci., 54, 239-246.
[Genevay 2009] Genevay, S.; Finckh, A.; Mezin, F.; Tessitore, E.; Guerne, P.A. Influence of cytokine inhibitors on concentration and activity of MMP-1 and MMP-3 in disc herniation (2009), Arthritis Res. Ther., 11, R169.
[Goffin 2010] Goffin, L.; Seguin-Estevez, Q.; Alvarez, M.; Reith, W.; Chizzolini, C. Transcriptional regulation of matrix metalloproteinase-1 and collagen 1A2 explains the anti-fibrotic effect exerted by proteasome inhibition in human dermal fibroblasts (2010), Arthritis Res. Ther., 12, R73.
[Igata 2010] Igata, T.; Jinnin, M.; Makino, T.; Moriya, C.; Muchemwa, F.C.; Ishihara, T.; Ihn, H. Up-regulated type I collagen expression by the inhibition of Rac1 signaling pathway in human dermal fibroblasts (2010), Biochem. Biophys. Res. Commun., 393, 101-105.
[Yen 2009] Yen, C.Y.; Chen, C.H.; Chang, C.H.; Tseng, H.F.; Liu, S.Y.; Chuang, L.Y.; Wen, C.H.; Chang, H.W. Matrix metalloproteinases (MMP) 1 and MMP10 but not MMP12 are potential oral cancer markers (2009), Biomarkers, 14, 244-249.
[Liu 2009a] Liu, X.; Yu, J.; Jiang, L.; Wang, A.; Shi, F.; Ye, H.; Zhou, X. MicroRNA-222 regulates cell invasion by targeting matrix metalloproteinase 1 (MMP1) and manganese superoxide dismutase 2 (SOD2) in tongue squamous cell carcinoma cell lines (2009), Cancer Genomics Proteomics, 6, 131-139.
[Wilkins-Port 2009] Wilkins-Port, C.E.; Ye, Q.; Mazurkiewicz, J.E.; Higgins, P.J. TGF-beta1 + EGF-initiated invasive potential in transformed human keratinocytes is coupled to a plasmin/MMP-10/MMP-1-dependent collagen remodeling axis: role for PAI-1 (2009), Cancer Res., 69, 4081-4091.
[Friese 2009] Friese, R.S.; Rao, F.; Khandrika, S.; Thomas, B.; Ziegler, M.G.; Schmid-Schoenbein, G.W.; OConnor, D.T. Matrix metalloproteinases: discrete elevations in essential hypertension and hypertensive end-stage renal disease (2009), Clin. Exp. Hypertens., 31, 521-533.
[Soumetz 2009] Soumetz, F.C.; Pastorino, L.; Ruggiero, C. Development of a piezoelectric immunosensor for matrix metalloproteinase-1 detection (2009), Conf. Proc. IEEE Eng. Med. Biol. Soc., 2009, 2775-2778.
[Cao 2010] Cao, Z.; Li, C.; Zhu, G. Inhibitory effects of baicalin on IL-1beta-induced MMP-1/TIMP-1 and its stimulated effect on collagen-I production in human periodontal ligament cells (2010), Eur. J. Pharmacol., 641, 1-6.
[Lee 2009] Lee, Y.; Kim, H.; Kim, S.; Kim, K.H.; Chung, J.H. Activation of toll-like receptors 2, 3 or 5 induces matrix metalloproteinase-1 and -9 expression with the involvement of MAPKs and NF-kappaB in human epidermal keratinocytes (2009), Exp. Dermatol., 19, e44-e49.
[Yoneda 2010] Yoneda, M.; Hirokawa, Y.; Ohashi, A.; Uchida, K.; Kami, D.; Watanabe, M.; Yokoi, T.; Shiraishi, T.; Wakusawa, S. RhoB enhances migration and MMP1 expression of prostate cancer DU145 (2010), Exp. Mol. Pathol., 88, 90-95.
[Bauer 2009] Bauer, J.; Huy, C.; Brenmoehl, J.; Obermeier, F.; Bock, J. Matrix metalloproteinase-1 expression induced by IL-1beta requires acid sphingomyelinase (2009), FEBS Lett., 583, 915-920.
[Guise 2009] Guise, T.A. Breaking down bone: new insight into site-specific mechanisms of breast cancer osteolysis mediated by metalloproteinases (2009), GENES DEV., 23, 2117-2123.
[Yang 2009b] Yang, B.; Ji, C.; Kang, J.; Chen, W.; Bi, Z.; Wan, Y. Trans-Zeatin inhibits UVB-induced matrix metalloproteinase-1 expression via MAP kinase signaling in human skin fibroblasts (2009), Int. J. Mol. Med., 23, 555-560.
[Struewing 2009] Struewing, I.T.; Durham, S.N.; Barnett, C.D.; Mao, C.D. Enhanced endothelial cell senescence by lithium-induced matrix metalloproteinase-1 expression (2009), J. Biol. Chem., 284, 17595-17606.
[Li 2010] Li, Y.; Samuvel, D.; Sundararaj, K.; Lopes-Virella, M.; Huang, Y. IL-6 and high glucose synergistically upregulate MMP-1 expression by U937 mononuclear phagocytes via ERK1/2 and JNK pathways and c-Jun (2010), J. Cell. Biochem., 110, 248-259.
[Suganuma 2010] Suganuma, K.; Nakajima, H.; Ohtsuki, M.; Imokawa, G. Astaxanthin attenuates the UVA-induced up-regulation of matrix-metalloproteinase-1 and skin fibroblast elastase in human dermal fibroblasts (2010), J. Dermatol. Sci., 58, 136-142.
[Rand 2009] Rand, L.; Green, J.A.; Saraiva, L.; Friedland, J.S.; Elkington, P.T. Matrix metalloproteinase-1 is regulated in tuberculosis by a p38 MAPK-dependent, p-aminosalicylic acid-sensitive signaling cascade (2009), J. Immunol., 182, 5865-5872.
[Green 2010] Green, J.A.; Elkington, P.T.; Pennington, C.J.; Roncaroli, F.; Dholakia, S.; Moores, R.C.; Bullen, A.; Porter, J.C.; Agranoff, D.; Edwards, D.R.; Friedland, J.S. Mycobacterium tuberculosis upregulates microglial matrix metalloproteinase-1 and -3 expression and secretion via NF-kappaB- and activator protein-1-dependent monocyte networks (2010), J. Immunol., 184, 6492-6503.
[Kaner 2009] Kaner, R.J.; Santiago, F.; Crystal, R.G. Up-regulation of alveolar macrophage matrix metalloproteinases in HIV1(+) smokers with early emphysema (2009), J. Leukoc. Biol., 86, 913-922.
[Shim 2009] Shim, J.S.; Choi, E.J.; Lee, C.W.; Kim, H.S.; Hwang, J.K. Matrix metalloproteinase-1 inhibitory activity of Kaempferia pandurata Roxb (2009), J. Med. Food, 12, 601-607.
[Moon 2009] Moon, H.J.; Park, K.S.; Ku, M.J.; Lee, M.S.; Jeong, S.H.; Imbs, T.I.; Zvyagintseva, T.N.; Ermakova, S.P.; Lee, Y.H. Effect of Costaria costata fucoidan on expression of matrix metalloproteinase-1 promoter, mRNA, and protein (2009), J. Nat. Prod., 72, 1731-1734.
[Zeldich 2010] Zeldich, E.; Koren, R.; Dard, M.; Weinberg, E.; Weinreb, M.; Nemcovsky, C.E. Enamel matrix derivative induces the expression of tissue inhibitor of matrix metalloproteinase-3 in human gingival fibroblasts via extracellular signal-regulated kinase (2010), J. Periodontal Res., 45, 200-206.
[Mun 2009] Mun, S.H.; Kim, H.S.; Kim, J.W.; Ko, N.Y.; Kim, D.K.; Lee, B.Y.; Kim, B.; Won, H.S.; Shin, H.S.; Han, J.W.; Lee, H.Y.; Kim, Y.M.; Choi, W.S. Oral administration of curcumin suppresses production of matrix metalloproteinase (MMP)-1 and MMP-3 to ameliorate collagen-induced arthritis: inhibition of the PKCdelta/JNK/c-Jun pathway (2009), J. Pharmacol. Sci., 111, 13-21.
[Cuadrado 2009] Cuadrado, E.; Rosell, A.; Penalba, A.; Slevin, M.; Alvarez-Sabin, J.; Ortega-Aznar, A.; Montaner, J. Vascular MMP-9/TIMP-2 and neuronal MMP-10 up-regulation in human brain after stroke: a combined laser microdissection and protein array study (2009), J. Proteome Res., 8, 3191-3197.
[Williams 2009] Williams, K.E.; Olsen, D.R. Matrix metalloproteinase-1 cleavage site recognition and binding in full-length human type III collagen (2009), Matrix Biol., 28, 373-379.
[Wang 2009] Wang, Y.D.; Tan, X.Y.; Zhang, K. Correlation of plasma MMP-1 and TIMP-1 levels and the colonic mucosa expressions in patients with ulcerative colitis (2009), Mediators Inflamm., 2009, 275072.
[Sun 2010] Sun, X.; Wei, L.; Chen, Q.; Terek, R. CXCR4/SDF1 mediate hypoxia induced chondrosarcoma cell invasion through ERK signaling and increased MMP1 expression (2010), Mol. Cancer, 9, 17.
[Liu 2009b] Liu, Q.; Loo, W.T.; Sze, S.C.; Tong, Y. Curcumin inhibits cell proliferation of MDA-MB-231 and BT-483 breast cancer cells mediated by down-regulation of NFkappaB, cyclinD and MMP-1 transcription (2009), Phytomedicine, 16, 916-922.
[Lian 2010] Lian, I.A.; Toft, J.H.; Olsen, G.D.; Langaas, M.; Bjorge, L.; Eide, I.P.; Bordahl, P.E.; Austgulen, R. Matrix metalloproteinase 1 in pre-eclampsia and fetal growth restriction: reduced gene expression in decidual tissue and protein expression in extravillous trophoblasts (2010), Placenta, 31, 516-520.
[Rowe 2011] Rowe, R.G.; Keena, D.; Sabeh, F.; Willis, A.L.; Weiss, S.J. Pulmonary fibroblasts mobilize the membrane-tethered matrix metalloprotease, MT1-MMP, to destructively remodel and invade interstitial type I collagen barriers (2011), Am. J. Physiol. Lung Cell Mol. Physiol., 301, L683-L692.
[Cho 2010] Cho, J.W.; Cho, S.Y.; Lee, S.R.; Lee, K.S. Onion extract and quercetin induce matrix metalloproteinase-1 in vitro and in vivo (2010), Int. J. Mol. Med., 25, 347-352.
[Gioia 2010] Gioia, M.; Fasciglione, G.F.; Monaco, S.; Iundusi, R.; Sbardella, D.; Marini, S.; Tarantino, U.; Coletta, M. pH dependence of the enzymatic processing of collagen I by MMP-1 (fibroblast collagenase), MMP-2 (gelatinase A), and MMP-14 ectodomain (2010), J. Biol. Inorg. Chem., 15, 1219-1232.
[Xia 2013] Xia, W.; Hammerberg, C.; Li, Y.; He, T.; Quan, T.; Voorhees, J.J.; Fisher, G.J. Expression of catalytically active matrix metalloproteinase-1 in dermal fibroblasts induces collagen fragmentation and functional alterations that resemble aged human skin (2013), Aging Cell, 12, 661-671.
[Lu 2013] Lu, W.; Zhu, J.; Zou, S.; Li, X.; Huang, J. The efficient expression of human fibroblast collagenase in Escherichia coli and the discovery of flavonoid inhibitors (2013), J. Enzyme Inhib. Med. Chem., 28, 741-746.
[Karabencheva-Christova 2017] Karabencheva-Christova, T.G.; Christov, C.Z.; Fields, G.B. Collagenolytic matrix metalloproteinase structure-function relationships insights from molecular dynamics studies (2017), Adv. Protein Chem. Struct. Biol., 109, 1-24 .
[Stawikowski 2015] Stawikowski, M.J.; Stawikowska, R.; Fields, G.B. Collagenolytic matrix metalloproteinase activities toward peptomeric triple-helical substrates (2015), Biochemistry, 54, 3110-3121 .
[Nabai 2015] Nabai, L.; Kilani, R.T.; Aminuddin, F.; Li, Y.; Ghahary, A. Methotrexate modulates the expression of MMP-1 and type 1 collagen in dermal fibroblast (2015), Mol. Cell. Biochem., 409, 213-224 .
[Chen 2015] Chen, B.; Li, R.; Yan, N.; Chen, G.; Qian, W.; Jiang, H.L.; Ji, C.; Bi, Z.G. Astragaloside IV controls collagen reduction in photoaging skin by improving transforming growth factor-beta/Smad signaling suppression and inhibiting matrix metalloproteinase-1 (2015), Mol. Med. Rep., 11, 3344-3348 .
[Solomonov 2016] Solomonov, I.; Zehorai, E.; Talmi-Frank, D.; Wolf, S.G.; Shainskaya, A.; Zhuravlev, A.; Kartvelishvily, E.; Visse, R.; Levin, Y.; Kampf, N.; Jaitin, D.A.; David, E.; Amit, I.; Nagase, H.; Sagi, I. Distinct biological events generated by ECM proteolysis by two homologous collagenases (2016), Proc. Natl. Acad. Sci. USA, 113, 10884-10889 .